Reaction: Coumarin + NADH + H+ <=> Dihydrocoumarin + NAD+
KEGG reaction R12838

Equation
Coumarin + NADH + H+ <=> Dihydrocoumarin + NAD+

Compounds
* NAD+ (C00003, C21H28N7O14P2)
* NADH (C00004, C21H29N7O14P2)
* H+ (C00080, H)
* Dihydrocoumarin (C02274, C9H8O2)
* Coumarin (C05851, C9H6O2)

Pathways
* Biosynthesis of various plant secondary metabolites (map00999)

References
* KOSUGE T and CONN EE. The metabolism of aromatic compounds in higher plants. V. Purification and properties of dihydrocoumarin hydrolase of Melilotus alba. J Biol Chem 237:1653-6 (1962) PMID:14458747
